Light-Induced Plasticity of Synaptic AMPA Receptor Composition in Retinal Ganglion Cells
Light-Induced Plasticity of Synaptic AMPA Receptor Composition in Retinal Ganglion Cells. Rebecca S. Jones, et al. Neuron. ;75(3):467-478. PMC3610533, F3

(A) Average of five light-evoked AMPA-mediated EPSCs recorded at +40mV and −60mV before and after bath NMDAR activation.(B and C) I-V curves of the ON peak (B) and the OFF peak (C) of the light response before (open circles) and after (filled circles). Increased rectification was observed only in the ON responses. (B and C, n = 9; B, p = 0.002, paired t test; C, p = 0.20, paired t test). In contrast, the OFF peak I-V curve in the same cells did not change (C).(D and E) Summary data of the RI, calculated from (B) and (C) for both the ON (D) and OFF (E) responses in ON-OFF RGCs before and after NMDA stimulation. (D, p = 0.0005, paired t test; E, p = 0.54). Error bars represent SEM.
